conserved hypothetical protein (PA0558)

Organism: Pseudomonas aeruginosa PAO1
Location: Cytoplasmic
General function: metabolic process
Specific function: methyltransferase activity

Gene Ontology:
Function: methyltransferase activity
Process: metabolic process